O-(5Z,8Z,11Z,14Z)-eicosatetraenoyl-(R)-carnitine + O2 = O-(12S)-hydroperoxy-(5Z,8Z,10E,14Z)-eicosatetraenoyl-(R)-carnitine
Rhea reaction RHEA:88707

Left side:
- O-(5Z,8Z,11Z,14Z)-eicosatetraenoyl-(R)-carnitine [arachidonoyl-L-carnitine]: CHEBI:189711; formula C27H45NO4, charge 0
- O2 [dioxygen]: CHEBI:15379; formula O2, charge 0; SMILES O=O
Right side:
- O-(12S)-hydroperoxy-(5Z,8Z,10E,14Z)-eicosatetraenoyl-(R)-carnitine [12(S)-HPETE-L-carnitine]: CHEBI:747800; formula C27H45NO6, charge 0
Status: approved, chemically balanced.

Literature: PMID:40683369
